OAS2
Organism: Homo sapiens
Identifier: P29728
Protein name: 2'-5'-oligoadenylate synthase 2

Regulation collected from pathway and interaction resources:
Transcription factors without a cited paper, each regulates transcription of OAS2: ETS1 [ARACNe-GTEx, PAZAR, RegNetwork, TRED, DoRothEA confidence A]; IRF9 [ARACNe-GTEx, HOCOMOCO, JASPAR, KEGG, DoRothEA confidence B]; STAT1 [ARACNe-GTEx, ENCODE-proximal, KEGG, PAZAR, DoRothEA confidence A]; STAT2 [ARACNe-GTEx, ENCODE-proximal, HOCOMOCO, KEGG, ReMap, DoRothEA confidence A]
hsa-miR-580-5p targets the mRNA of OAS2 [miRTarBase; PMID 34516354]
Binding partners, no direction known: CLK3 [HuRI, IntAct; PMID 25416956, 31515488]

Intercellular roles and location: intracellular